Possible Homo sapiens genes, matched automatically to the figure's text: ITCH, NPPB, HRH1, CYSLTR2, SST, HTR1F, HTR1A, S1PR1, TRPV1, TRPM6, GRP, CCL20, MMP9, CXCL10

Caption: BNP plays critical roles in itch transmission. Mast cell activation elicits the release of LTC4, 5‐HT, and S1P. These mediators subsequently bind to their respective receptors expressed in Nppb +‐sensory neurons. Noxious acidosis activates TDAG8 in Nppb + neurons. Th2 inflammation results in IL‐31 release which activates sensory neurons to release BNP. The elevated BNP level in skin promotes the release from KCs and dendritic cells of several inflammatory and pruritic cytokines including CCL20, CXCL10, IL‐17A, and MMP9 (as indicated). Activation of Nppb +‐sensory neurons also results in BNP release at their central terminals, followed by binding to GRP+ spinal cord neurons. This BNP‐GRP itch pathway is under the regulation by BI‐5, dynorphin, and GABA releasing inhibitory interneurons. In addition, inhibition of BNP receptors by antagonists or inducing GABAA receptor expression on GRP neurons can lead to block of the pruritus. [Colour figure can be viewed at http://wileyonlinelibrary.com]
Paper: Interventions in the B‐type natriuretic peptide signalling pathway as a means of controlling chronic itch. Jianghui Meng, et al. Br J Pharmacol. 2020 Mar;177(5):1025-1040. PMC7042114, F1
Pathway figure: BNP plays critical roles in itch transmission
